Txndc12 (MGI:MGI:1913323)
GO-CAM causal activity model. Organism: Mus musculus.

Annotated activities:
- Txndc12 acts causally upstream of or within negative regulation of endoplasmic reticulum stress-induced intrinsic apoptotic signaling pathway [sequence orthology: PMID 18628206]
- Txndc12 has protein-disulfide reductase activity [sequence orthology: PMID 18628206]
Other statements:
- Txndc12 (located in endoplasmic reticulum lumen) [sequence orthology: PMID 18628206]
- Txndc12 (located in endoplasmic reticulum) [direct assay: PMID 18628206]